Pathway: gluconeogenesis
Organism: Leptospira interrogans serogroup Icterohaemorrhagiae serovar Lai (strain 56601)

Class: Carbohydrate biosynthesis

Member: Fructose-1,6-bisphosphatase class 1, gene fbp (LA_2226), UniProt Q8F421, EC 3.1.3.11
  beta-D-fructose 1,6-bisphosphate + H2O = beta-D-fructose 6-phosphate + phosphate [RHEA:11064]
  Cofactors: Mg(2+)
  Location: Cytoplasm
  Evidence for the pathway: by sequence model
Member: Phosphoenolpyruvate carboxykinase (ATP), gene pckA (LA_0251), UniProt Q8F9E4, EC 4.1.1.49
  oxaloacetate + ATP = phosphoenolpyruvate + ADP + CO2 [RHEA:18617]
  Cofactors: Mn(2+)
  Location: Cytoplasm
  Function: Involved in the gluconeogenesis. Catalyzes the conversion of oxaloacetate (OAA) to phosphoenolpyruvate (PEP) through direct phosphoryl transfer between the nucleoside triphosphate and OAA.
  Evidence for the pathway: by sequence model
Member: Glucose-6-phosphate isomerase, gene pgi (LA_3888), UniProt Q8EZG6, EC 5.3.1.9
  alpha-D-glucose 6-phosphate = beta-D-fructose 6-phosphate [RHEA:11816]
  Location: Cytoplasm
  Evidence for the pathway: by sequence model
Member: Triosephosphate isomerase, gene tpiA (LA_1696), UniProt Q8F5I5, EC 5.3.1.1
  D-glyceraldehyde 3-phosphate = dihydroxyacetone phosphate [RHEA:18585]
  Location: Cytoplasm
  Evidence for the pathway: by sequence model
